Organism: Sus scrofa (Pig)

Member: Dihydrolipoyllysine-residue succinyltransferase component of 2-oxoglutarate dehydrogenase complex, mitochondrial, gene DLST, UniProt Q9N0F1, EC 2.3.1.61
  N(6)-[(R)-S(8)-succinyldihydrolipoyl]-L-lysyl-[protein] + CoA => N(6)-[(R)-dihydrolipoyl]-L-lysyl-[protein] + succinyl-CoA [RHEA:15213] PMID:10806400
  Cofactors: (R)-lipoate
  Location: Mitochondrion matrix. Nucleus
  Evidence for the pathway: experimental (PMID:10806400)
Member: Succinate dehydrogenase cytochrome b560 subunit, mitochondrial, gene SDHC, UniProt D0VWV4
  Cofactors: heme b
  Location: Mitochondrion inner membrane; Multi-pass membrane protein
  Function: Membrane-anchoring subunit of succinate dehydrogenase (SDH) that is involved in complex II of the mitochondrial electron transport chain and is responsible for transferring electrons from succinate to ubiquinone (coenzyme Q) (PubMed:17480203). SDH also oxidizes malate to the non-canonical enol form of oxaloacetate, enol-oxaloacetate (By similarity). Enol-oxaloacetate, which is a potent inhibitor of the succinate dehydrogenase activity, is further isomerized into keto-oxaloacetate (By similarity).
  Evidence for the pathway: experimental (PMID:17480203)
Member: Succinate dehydrogenase [ubiquinone] cytochrome b small subunit, mitochondrial, gene SDHD, UniProt A5GZW8
  Location: Mitochondrion inner membrane; Multi-pass membrane protein
  Function: Membrane-anchoring subunit of succinate dehydrogenase (SDH) that is involved in complex II of the mitochondrial electron transport chain and is responsible for transferring electrons from succinate to ubiquinone (coenzyme Q) (PubMed:15989954). SDH also oxidizes malate to the non-canonical enol form of oxaloacetate, enol-oxaloacetate (By similarity). Enol-oxaloacetate, which is a potent inhibitor of the succinate dehydrogenase activity, is further isomerized into keto-oxaloacetate (By similarity).
  Evidence for the pathway: experimental (PMID:15989954)

Sub-pathway: isocitrate from oxaloacetate
Step 1 of 2: Citrate synthase, mitochondrial, gene CS, UniProt P00889, EC 2.3.3.1
  oxaloacetate + acetyl-CoA + H2O = citrate + CoA + H(+) [RHEA:16845] PMID:1702991
  Location: Mitochondrion matrix
  Function: Key enzyme of the Krebs tricarboxylic acid cycle which catalyzes the synthesis of citrate from acetyl coenzyme A and oxaloacetate.
Step 2 of 2: Aconitate hydratase, mitochondrial, gene ACO2, UniProt P16276, EC 4.2.1.3
  citrate = D-threo-isocitrate [RHEA:10336] PMID:10631981
  citrate => cis-aconitate + H2O [RHEA:10228]
  cis-aconitate + H2O => D-threo-isocitrate [RHEA:22144]
  Cofactors: [4Fe-4S] cluster
  Location: Mitochondrion matrix
  Function: Mitochondrial aconitate hydratase that converts citrate to isocitrate via cis-aconitate in the tricarboxylic (TCA) cycle (PubMed:10631981). Mainly required to clear excess citrate; citrate accumulation activating the integrated stress response (ISR) and impairing cell fitness (By similarity).

Sub-pathway: succinate from succinyl-CoA (ligase route)
Step 1 of 1: Succinate--CoA ligase [ADP-forming] subunit beta, mitochondrial, gene SUCLA2, UniProt O97580, EC 6.2.1.5, 6.2.1.-, 6.2.1.9
  succinate + ATP + CoA = succinyl-CoA + ADP + phosphate [RHEA:17661]
  (S)-malate + ATP + CoA = (S)-malyl-CoA + ADP + phosphate [RHEA:26193]
  Cofactors: Mg(2+)
  Location: Mitochondrion
  Evidence for the pathway: by sequence model
Step 1 of 1: Succinate--CoA ligase [ADP/GDP-forming] subunit alpha, mitochondrial, gene SUCLG1, UniProt O19069, EC 6.2.1.4, 6.2.1.5, 6.2.1.-, 6.2.1.9
  succinate + ATP + CoA = succinyl-CoA + ADP + phosphate [RHEA:17661]
  GTP + succinate + CoA = succinyl-CoA + GDP + phosphate [RHEA:22120] PMID:27487822
  (S)-malate + ATP + CoA = (S)-malyl-CoA + ADP + phosphate [RHEA:26193]
  Location: Mitochondrion
  Function: Succinyl-CoA synthetase functions in the citric acid cycle (TCA), coupling the hydrolysis of succinyl-CoA to the synthesis of either ATP or GTP and thus represents the only step of substrate-level phosphorylation in the TCA (PubMed:27487822). The alpha subunit of the enzyme binds the substrates coenzyme A and phosphate, while succinate binding and specificity for either ATP or GTP is provided by different beta subunits (By similarity). Also able to act as an itaconyl- and malyl-CoA synthetase (By similarity).
  Evidence for the pathway: by sequence model
Step 1 of 1: Succinate--CoA ligase [GDP-forming] subunit beta, mitochondrial, gene SUCLG2, UniProt P53590, EC 6.2.1.4, 6.2.1.-
  GTP + succinate + CoA = succinyl-CoA + GDP + phosphate [RHEA:22120] PMID:27487822, PMID:8401211
  Cofactors: Mg(2+)
  Location: Mitochondrion
  Function: GTP-specific succinyl-CoA synthetase functions in the citric acid cycle (TCA), coupling the hydrolysis of succinyl-CoA to the synthesis of GTP and thus represents the only step of substrate-level phosphorylation in the TCA (PubMed:8401211, PubMed:27487822). The beta subunit provides nucleotide specificity of the enzyme and binds the substrate succinate, while the binding sites for coenzyme A and phosphate are found in the alpha subunit (By similarity). Also able to act as a GTP-specific itaconyl- and malyl-CoA synthetase (By similarity).
  Evidence for the pathway: curator inference (PMID:8401211)

Sub-pathway: fumarate from succinate (eukaryal route)
Step 1 of 1: Succinate dehydrogenase [ubiquinone] flavoprotein subunit, mitochondrial, gene SDHA, UniProt Q0QF01, EC 1.3.5.1, 1.1.5.-
  a ubiquinone + succinate = a ubiquinol + fumarate [RHEA:13713] PMID:15989954
  (R)-malate + a quinone => enol-oxaloacetate + a quinol [RHEA:79827]
  (S)-malate + a quinone => enol-oxaloacetate + a quinol [RHEA:79831]
  Cofactors: FAD
  Regulation: Enol-oxaloacetate inhibits the succinate dehydrogenase activity.
  Location: Mitochondrion inner membrane; Peripheral membrane protein; Matrix side
  Evidence for the pathway: curator inference (PMID:15989954)
Step 1 of 1: Succinate dehydrogenase [ubiquinone] iron-sulfur subunit, mitochondrial, gene SDHB, UniProt Q007T0, EC 1.3.5.1, 1.1.5.-
  a quinone + succinate = fumarate + a quinol [RHEA:40523]
  (R)-malate + a quinone => enol-oxaloacetate + a quinol [RHEA:79827]
  (S)-malate + a quinone => enol-oxaloacetate + a quinol [RHEA:79831]
  Cofactors: [2Fe-2S] cluster, [3Fe-4S] cluster, [4Fe-4S] cluster
  Regulation: Enol-oxaloacetate inhibits the succinate dehydrogenase activity.
  Location: Mitochondrion inner membrane; Peripheral membrane protein; Matrix side
  Function: Iron-sulfur protein (IP) subunit of the succinate dehydrogenase complex (mitochondrial respiratory chain complex II), responsible for transferring electrons from succinate to ubiquinone (coenzyme Q) (PubMed:15989954). SDH also oxidizes malate to the non-canonical enol form of oxaloacetate, enol-oxaloacetate. Enol-oxaloacetate, which is a potent inhibitor of the succinate dehydrogenase activity, is further isomerized into keto-oxaloacetate (By similarity).
  Evidence for the pathway: experimental (PMID:15989954)

Sub-pathway: (S)-malate from fumarate
Step 1 of 1: Fumarate hydratase, mitochondrial, gene FH, UniProt P10173, EC 4.2.1.2
  fumarate + H2O => (S)-malate [RHEA:12460] PMID:21498518
  (S)-malate => fumarate + H2O [RHEA:12460]
  Location: [Isoform Mitochondrial]: Mitochondrion. [Isoform Cytoplasmic]: Cytoplasm, cytosol. Nucleus. Chromosome
  Evidence for the pathway: experimental (PMID:21498518)

Pathway: tricarboxylic acid cycle (carbohydrate metabolism) in Sus scrofa (Pig).
